CDP-diacylglycerol biosynthesis in Shigella flexneri

Class: Phospholipid metabolism

Sub-pathway: CDP-diacylglycerol from sn-glycerol 3-phosphate
Step 1 of 3: Glycerol-3-phosphate acyltransferase, gene plsB (SF4164), UniProt Q7UBC6, EC 2.3.1.15
  sn-glycerol 3-phosphate + an acyl-CoA = a 1-acyl-sn-glycero-3-phosphate + CoA [RHEA:15325]
  Location: Cell inner membrane; Peripheral membrane protein; Cytoplasmic side
  Evidence for the pathway: by sequence model
Step 3 of 3: Phosphatidate cytidylyltransferase, gene cdsA (SF0165), UniProt P0ABG3, EC 2.7.7.41
  a 1,2-diacyl-sn-glycero-3-phosphate + CTP + H(+) => a CDP-1,2-diacyl-sn-glycerol + diphosphate [RHEA:16229]
  Location: Cell inner membrane; Multi-pass membrane protein
  Function: Transferase that catalyzes the synthesis of a CDP-diacylglycerol (CDP-DAG), the activated form of a phosphatidate.
  Evidence for the pathway: by similarity
